Organism: Vibrio splendidus LGP32
Source: RegPrecise 3
Regulator type: RNA regulatory element
Size: 1 genes in 1 operons
Method: comparative genomics reconstruction; positions are relative to the first gene's start codon

Regulated operons:
Operon ribB
  Element: TTTATTCTCAGGGCG... at -497 (score 121.8)
  ribB (VS_II1263): 3,4-dihydroxy-2-butanone 4-phosphate synthase

Regulon: FMN regulon
Biological process: Riboflavin biosynthesis
Effector: Flavin mononucleotide
Regulator family: RF00050
Regulog: FMN - Vibrionales
